A human disease entry

Genes:
CHUK (component of inhibitor of nuclear factor kappa B kinase complex)

Pathways:
TNF signaling pathway (hsa04668)
MAPK signaling pathway (hsa04010)
Chemokine signaling pathway (hsa04062)
Apoptosis (hsa04210)
Osteoclast differentiation (hsa04380)
Toll-like receptor signaling pathway (hsa04620)
NOD-like receptor signaling pathway (hsa04621)
RIG-I-like receptor signaling pathway (hsa04622)
Cytosolic DNA-sensing pathway (hsa04623)
T cell receptor signaling pathway (hsa04660)
B cell receptor signaling pathway (hsa04662)
Adipocytokine signaling pathway (hsa04920)

Name of this disease: Cocoon syndrome
KEGG disease H00882
Category: Congenital malformation

Cocoon syndrome is an autosomal recessive lethal syndrome characterized by multiple fetal malformations, the most obvious anomalies being the defective face and seemingly absent limbs, which are bound to the trunk and encased under the skin. It has been reported that defects in CHUK are the cause of cocoon syndrome. CHUK has an essential role in the development of skin epidermis and its derivatives, along with various other morphogenetic events.

Cross-references:
OMIM: 613630

References:
Lahtela J et al. Mutant CHUK and severe fetal encasement malformation. N Engl J Med 363:1631-7 (2010) doi:10.1056/NEJMoa0911698
